Possible Homo sapiens genes, matched automatically to the figure's text: ARC, VGF, CRABP2, DIO2, DIO3
Possible Mus musculus genes, matched automatically to the figure's text: Arc, Vgf, Dio2, Dio3

Caption: Schematic summary of the proposed photoneuroendocrine control of VGF expression. Thyroxine (T4) is taken up from the circulation into tanycytes via MCT8 transporters, and in LD is converted by DIO2 to T3 (). Furthermore, in LD, components of the retinoic acid-signaling pathway – CRBP-1, CRABP-2, RAR, and RXR – are all upregulated in the Siberian hamster (, ), while RALDH-1 is increased in the photoperiodic rat (). We demonstrate that VGF expression and promoter activity in SH-SY5Y cells is increased in response to treatment with RA and vitamin D and reduced in response to treatment with T3. Furthermore, VGF mRNA expression is reduced in response to intra-hypothalamic T3 administration in the SD-exposed Siberian hamster. In SD, expression of DIO3 is upregulated, and thus, inactive metabolites of T4 such as rT3 and T2 are produced alongside reductions in components of the retinoic acid-signaling pathway, while vitamin D plasma levels are increased. This may account for the increase in VGF expression in the dmpARC whilst reducing VGF expression in the ARC. Adapted from .
Paper: Thyroid hormone and vitamin D regulate VGF expression and promoter activity. Jo E Lewis, et al. J Mol Endocrinol. 2016 Feb;56(2):123-134. PMC4705542, F5
Pathway figure: Schematic summary of the proposed photoneuroendocrine control of VGF expression
